Caption: Pathway of l-valine biosynthesis. EMP pathway, Embden-Meyerhof-Parnas pathway; IivBN, acetolactate synthase I; IlvC, ketol-acid reductoisomerase; IlvD, dihydroxyacid dehydratase; IlvE, branched-chain amino acid aminotransferase; Bcd, leucine dehydrogenase; PntAB, pyridine nucleotide transhydrogenase.
Paper: Application of leucine dehydrogenase Bcd from Bacillus subtilis for l-valine synthesis in Escherichia coli under microaerobic conditions. Ekaterina A. Savrasova, et al. Heliyon. 2019 Apr;5(4):e01406. PMC6449708, F1
Pathway figure: Pathway of l-valine biosynthesis
